EC 2.7.1.190: aminoglycoside 2''-phosphotransferase (BRENDA) (part 2 of 2)
Reaction: GTP + gentamicin = GDP + gentamicin 2''-phosphate

Protein in Streptomyces rimosus: studied in [Rudakova 2020]
Natural substrates and products in Streptomyces rimosus: GTP + amikacin -> GDP + amikacin 2''-phosphate [Rudakova 2020]; GTP + gentamicin -> GDP + gentamicin 2''-phosphate [Rudakova 2020]; GTP + hygromycin -> GDP + hygromycin 2''-phosphate [Rudakova 2020]; GTP + isepamycin -> GDP + isepamycin 2''-phosphate [Rudakova 2020]; GTP + kanamycin -> GDP + kanamycin 2''-phosphate [Rudakova 2020]; GTP + neomycin -> GDP + neomycin 2''-phosphate [Rudakova 2020]; GTP + netilmycin -> GDP + netilmycin 2''-phosphate [Rudakova 2020]; GTP + sisomycin -> GDP + sisomycin 2''-phosphate [Rudakova 2020]; GTP + streptomycin -> GDP + streptomycin 2''-phosphate [Rudakova 2020]; GTP + tobramycin -> GDP + tobramycin 2''-phosphate [Rudakova 2020]
Function in Streptomyces rimosus: evolution (Streptomyces rimosus ATCC 10970 contains 14 genes annotated as aminoglycoside phosphotransferases in its genome: aphSR1-aphSR14) [Rudakova 2020]; coexpression of aphSR2 gene and genes pkSR1 and pkSR2, encoding serine-threonine protein kinases, causes a 2fold increase in resistance to neomycin [Rudakova 2020]; physiological function (change in the level of resistance to aminoglycoside antibiotics upon combined expression of the aphSR2, pkSR1, and pkSR2 genes in Escherichia coli strain BL21(DE3), overview) [Rudakova 2020]
Subunits in Streptomyces rimosus: x * 41000, recombinant enzyme, SDS-PAGE [Rudakova 2020]
Cloning in Streptomyces rimosus: gene aphSR2, sequence comparisons, recombinant expression in Escherichia coli strain BL21(DE3), coexpression of aphSR2 gene and genes pkSR1 and pkSR2, encoding serine-threonine protein kinases and localized in one cluster of the Streptomyces rimosus strain ATCC 10970 genome, causing a 2fold increase in resistance to neomycin [Rudakova 2020]
Names used in Streptomyces rimosus: aminoglycoside phosphotransferase [Rudakova 2020]; AphSR2 [Rudakova 2020]

Protein in Enterococcus gallinarum: P96762 [Smith 2012]
Substrates and products in Enterococcus gallinarum: ATP + kanamycin -> ADP + kanamycin 2''-phosphate [Smith 2012]; GTP + kanamycin -> GDP + kanamycin 2''-phosphate [Smith 2012]
KM in Enterococcus gallinarum: 0.04 mM for GTP (wild-type, pH not specified in the publication, temperature not specified in the publication) [Smith 2012]; 0.094 mM for GTP (mutant Y92A, pH not specified in the publication, temperature not specified in the publication) [Smith 2012]; 0.22 mM for ATP (mutant Y92A, pH not specified in the publication, temperature not specified in the publication) [Smith 2012]; 1.6 mM for ATP (wild-type, pH not specified in the publication, temperature not specified in the publication) [Smith 2012]
Variants in Enterococcus gallinarum: Y92A (residue Y92 blocks access to the ATP-binding template. Mutant shows 8fold decrease in km value for ATP) [Smith 2012]
Crystal structure in Enterococcus gallinarum: to 2.2 A resolution. Access to the ATP-binding template is blocked by a bulky tyrosine residue. Substitution of this tyrosine by a smaller amino acid opens access to the ATP template [Smith 2012]
Names used in Enterococcus gallinarum: gentamicin resistance protein [Smith 2012]

Protein in Enterococcus faecalis: aacA-aphD (P0A0C2) [Ferretti 1986]
Variants in Enterococcus faecalis: The N-terminal region contains a sequence homologous to the chloramphenicol acetyltransferase of Bacillus pumUus, and the C-terminal region contains a sequence homologous to the aminoglycoside phosphotransferase of Streptomyces fradiae. It is possible to obtain gene segments independently specifying the acetyltransferase and phosphotransferase activities [Ferretti 1986]
Subunits in Enterococcus faecalis: x * 56000, SDS-PAGE, x * 56850, calculated [Ferretti 1986]
Molecular weight in Enterococcus faecalis: 56000 Da (x * 56000, SDS-PAGE, x * 56850, calculated) [Ferretti 1986]; 56850 Da (x * 56000, SDS-PAGE, x * 56850, calculated) [Ferretti 1986]
Cloning in Enterococcus faecalis: expression in Escherichia coli [Ferretti 1986]
Names used in Enterococcus faecalis: aacA-aphD [Ferretti 1986]; bifunctional 6'-aminoglycoside acetyltransferase/2"-aminoglycoside phosphotransferase [Ferretti 1986]; bifunctional AAC/APH [Ferretti 1986]

Protein in Streptomyces rimosus ATCC 10970: studied in [Rudakova 2020]
Natural substrates and products in Streptomyces rimosus ATCC 10970: GTP + amikacin -> GDP + amikacin 2''-phosphate [Rudakova 2020]; GTP + gentamicin -> GDP + gentamicin 2''-phosphate [Rudakova 2020]; GTP + hygromycin -> GDP + hygromycin 2''-phosphate [Rudakova 2020]; GTP + kanamycin -> GDP + kanamycin 2''-phosphate [Rudakova 2020]; GTP + tobramycin -> GDP + tobramycin 2''-phosphate [Rudakova 2020]

Protein in Enterococcus faecalis ATCC 700802: aacA-aphD (P0A0C2) [Ferretti 1986]

References:
[Ferretti 1986] Ferretti, J.; Gilmore, K.; Courvalin, P. Nucleotide sequence analysis of the gene specifying the bifunctional 6-aminoglycoside acetyltransferase 2-aminoglycoside phosphotransferase enzyme in Streptococcus faecalis and identification and cloning of gene regions specifying the two activities (1986), J. Bacteriol., 167, 631-638.
[Smith 2012] Smith, C.A.; Toth, M.; Frase, H.; Byrnes, L.J.; Vakulenko, S.B. Aminoglycoside 2-phosphotransferase IIIa (APH(2)-IIIa) prefers GTP over ATP: structural templates for nucleotide recognition in the bacterial aminoglycoside-2 kinases (2012), J. Biol. Chem., 287, 12893-12903.
[Rudakova 2020] Rudakova, N.; Alekseeva, M.; Zakharevich, N.; Mavletova, D.; Danilenko, V. Aminoglycoside phosphotransferase AphSR2 from Streptomyces rimosus ATCC 10970 dependence of antibiotic Resistance on serine-threonine protein kinases PkSR1 and PkSR2 (2020), Russ. J. Genet., 56, 112-117 .